Text mining of the figure suggests these Homo sapiens genes: SCLY, ZFP36, LRP5

Caption: Working model. Psychological stress alters gut microbial community and SCFA profiles during tumor development. Administration of Akkermansia muciniphila, butyrate or high-fiber diet markedly reverses stress-caused cancer stemness and anxiety-like behavior. Butyrate transactivates ZFP36 to accelerate LRP5 mRNA decay, thereby blocking Wnt/β-catenin signaling pathway to attenuate cancer stem-like traits. Part of the elements in this figure generated from BioRender (BioRender.com)
Paper: Gut dysbiosis conveys psychological stress to activate LRP5/β-catenin pathway promoting cancer stemness. Bai Cui, et al. Signal Transduct Target Ther. 2025;10(NA). PMC11880501, F7
Pathway figure: Working model
